Pathway: polypeptide chain elongation
Organism: Shewanella pealeana (strain ATCC 700345 / ANG-SQ1)

Class: Protein biosynthesis

Member: Elongation factor P, gene efp (Spea_2049), UniProt A8H482
  Location: Cytoplasm
  Function: Involved in peptide bond synthesis. Stimulates efficient translation and peptide-bond synthesis on native or reconstituted 70S ribosomes in vitro. Probably functions indirectly by altering the affinity of the ribosome for aminoacyl-tRNA, thus increasing their reactivity as acceptors for peptidyl transferase.
  Evidence for the pathway: by sequence model
